MNXR164529: reaction in the MetaNetX namespace

Reaction: a reduced flavin (MNXM728238) + (19E)-geissoschizine (MNXM733705) + O2 (MNXM735438) = an oxidized flavin (MNXM729100) + 3,17-didehydrostemmadenine (MNXM746789) + 2 H2O (WATER)
Not balanced or not checked.
Compounds:
- a reduced flavin (MNXM728238; chebi:62787), C12H11N4O2*, charge 0, SMILES [*]N1C2=CC(C)=C(C)C=C2NC2=C1NC(=O)NC2=O
- (19E)-geissoschizine (MNXM733705; chebi:17037), C21H24N2O3, charge 0, SMILES C/C=C1/CN2CCC3=C(NC4=CC=CC=C43)[C@@H]2C[C@@H]1/C(=C/O)C(=O)OC
- O2 (MNXM735438; chebi:15379), O2, charge 0, SMILES O=O
- an oxidized flavin (MNXM729100; chebi:60531), C12H8N4O2*, charge -1, SMILES [*]N1C2=CC(C)=C(C)C=C2N=C2C(=O)[N-]C(=O)N=C21
- 3,17-didehydrostemmadenine (MNXM746789; chebi:142668), C21H23N2O3, charge 1, SMILES C/C=C1/C[N+]2=CC[C@@H]1[C@](C=O)(C(=O)OC)C1=C(CC2)C2=C(C=CC=C2)N1
- H2O (WATER; mnx:WATER), H2O, charge 0, SMILES [H]O[H]
EC numbers: 1.14.19.M23

The same reaction in each source database:
- MetaCyc RXN-19985: 19E-geissoschizine + H+ + dioxygen + a reduced [NADPH-hemoprotein reductase] => intermediate I + 2 H2O + an oxidized [NADPH-hemoprotein reductase]
